Compound: beta-D-Mannosyl-1,4-N-acetyl-D-glucosamine
KEGG compound C20887
Also called: 4-O-beta-D-Mannopyranosyl-N-acetyl-D-glucosamine

[Properties]
Formula: C14H25NO11
Exact mass: 383.1428
Mol weight: 383.35

[Reactions]
beta-D-Mannosyl-1,4-N-acetyl-D-glucosamine + Orthophosphate <=> N-Acetyl-D-glucosamine + D-Mannose 1-phosphate (R10829, EC 2.4.1.320)

[Comment]
Same as: G00971

[Cross-references]
PubChem: 254741350
